The cytoprotective signaling of EPCR-APC
Endothelial cell protein C receptor: a multiliganded and multifunctional receptor. L. Vijaya Mohan Rao, et al. Blood. 2014 Sep 4;124(10):1553-1562. PMC4155268, F5

The cytoprotective signaling of EPCR-APC. EPCR-bound APC cleaves PAR1, and this PAR1 cleavage specifically activates Rac1 pathway, inhibits the activation of the nuclear factor-κB (NF-κB) pathway, and provides barrier protection. Cross-activation of the S1P1 by sphingosine kinase-1 stimulated by EPCR-APC activation of PAR1 may contribute to the EPCR-APC–mediated barrier protective effect and cell survival. FVIIa bound to EPCR can also cleave PAR1 and provide the barrier protective effect. However, mechanistic details involved in the FVIIa-EPCR–induced barrier protective effect are unknown. In contrast to EPCR-dependent PAR1 signaling, thrombin cleavage of PAR1 leads to RhoA activation and activation of nuclear factor-κB, leading to proinflammatory gene expression and barrier disruption. Various hypotheses were put forth on why EPCR-APC cleavage of PAR1 leads to cytoprotective signaling, whereas thrombin activation of PAR1 leads to proinflammatory response. These hypotheses have been discussed in the text.

Possible Homo sapiens genes, matched automatically to the figure's text: APC, CAV1, RHOA, RAC1
